molybdenum cofactor biosynthetic gene cluster from Rhodobacter capsulatus (MIBiG BGC0000917)

Organism: Rhodobacter capsulatus (NCBI taxon 1061)
Biosynthetic class: other
Locus: AF128444.1
Annotation: completeness unknown, quality questionable.

Compounds
- molybdenum cofactor: C10H10MoN5O8PS2-2, 520.8773 Da; SMILES C(C1C(=C(C2C(O1)NC3=C(N2)C(=O)N=C(N3)N)[S-])[S-])OP(=O)([O-])[O-].O=[Mo+2]=O; database ids pubchem:25202532

Genes, in cluster order
- moaA (AAD21201.1; 328 aa, + strand): MoaA. predicted role: biosynthetic, additional; domains PF04055
- moaD (AAD21202.1; 82 aa, + strand): MoaD
- moaB (AAD21203.1; 253 aa, + strand): MoaB. predicted role: biosynthetic, additional; domains ThiF
- moaC (AAD21204.1; 77 aa, + strand): MoaC

References: PMID 10411269